Text mining of the figure suggests these Homo sapiens genes: TRAF6, MAVS, TRIM25, SAMD9L, MYD88, IRF3, TRAF3, TBK1, IRF7

Caption: Type I IFN production and signaling pathway suppressed by SARS-CoV-2: Upon viral infection, the recognition by host innate immune sensors such as RLRs and TLRs triggers an antiviral signaling cascade, resulting in the production of IFNs and the activation of IFN signaling pathways, eventually ensuing in the production of ISGs. In contrast, SARS-CoV-2 has developed strategies to counteract the host defense system by inhibiting protein–protein interactions (dotted purple lines), the phosphorylation of proteins (dotted black lines), degrading of host cellular proteins (scissors), and cellular localization of proteins (blue arrowed lines). DMV: double-membrane vesicles.
Paper: Escape and Over-Activation of Innate Immune Responses by SARS-CoV-2: Two Faces of a Coin. Sameer-ul-Salam Mattoo, et al. Viruses. 2022 Mar;14(3):530. PMC8951629, F2
Pathway figure: Escape and Over-Activation of Innate Immune Responses by SARS-CoV-2: Two Faces of a Coin
